Drug: Diclazuril (USP/INN)
KEGG drug D03794

Properties
  Formula: C17H9Cl3N4O2
  Exact mass: 405.9791
  Mol weight: 407.638

Efficacy
  Coccidiostat (for poultry)

Cross-references
  CAS: 101831-37-2
  PubChem: 17397882
  LigandBox: D03794
